Reaction: Bromobenzene-2,3-dihydrodiol (MNXM10834) = Bromobenzene-2,3-oxide (MNXM4493) + H2O (WATER)
Mass and charge balanced.
Compounds:
- Bromobenzene-2,3-dihydrodiol (MNXM10834; chebi:34586), C6H7BrO2, charge 0, SMILES OC1C=CC=C(Br)C1O
- Bromobenzene-2,3-oxide (MNXM4493; chebi:34587), C6H5BrO, charge 0, SMILES BrC1=CC=CC2OC12
- H2O (WATER; mnx:WATER), H2O, charge 0, SMILES [H]O[H]

The same reaction in each source database:
- KEGG: Bromobenzene-2,3-oxide + H2O <=> Bromobenzene-2,3-dihydrodiol
- ModelSEED: H2O + Bromobenzene-2,3-oxide = Bromobenzene-2,3-dihydrodiol
- VMH: Water + Bromobenzene-2,3-Oxide => Bromobenzene-2,3-Dihydrodiol

Names: bromobenzene-2,3-oxide hydrolase; R07072; microsomal epoxide hydrolase
EC numbers: 3.3.2.9 (microsomal epoxide hydrolase)
Source identifiers: KEGG R07072, ModelSEED rxn04875, VMH HMR_7051
MetaNetX MNXR110780
